Curated chemical-gene interactions, Comparative Toxicogenomics Database
Organism: Mus musculus

The compound results in decreased activity of protein:
- Cyp1a1, Cyp1a2, Cyp1b1, Cyp2a4, Cyp2b10, Cyp2c29 (PMID 18420780)

Compound: 5-methoxyindole (MeSH C487413)
